C1QTNF9B (Homo sapiens): relations recorded in Comparative Toxicogenomics Database

C1QTNF9B is affected by N(alpha)-methyl-L-tryptophan [PMID 31054353]; benzo[a]pyrene [PMID 27901495]; bisphenol A [PMID 29275510].